EC 1.7.5.1: nitrate reductase (quinone)

Reaction catalysed:
- nitrate + a quinol = a quinone + nitrite + H2O
Other names: dissimilatory nitrate reductase; nitrate reductase A; nitrate reductase Z; quinol/nitrate oxidoreductase; quinol-nitrate oxidoreductase
Comments:
- A membrane-bound enzyme which supports anaerobic respiration on nitrate under anaerobic conditions and in the presence of nitrate Escherichia coli expresses two forms NarA and NarZ, both being comprised of three subunits.
- Formerly EC 1.7.99.4.
Class: Oxidoreductases (EC 1.-.-.-) > Acting on other nitrogenous compounds as donors (EC 1.7.-.-) > With a quinone or similar compound as acceptor (EC 1.7.5.-)
Rhea reactions: nitrate + a quinol = a quinone + nitrite + H2O (RHEA:56144)
Cofactors recorded on its proteins: [4Fe-4S] cluster (16), Mo-bis(molybdopterin guanine dinucleotide) (10), [3Fe-4S] cluster (6), heme (4)
Pathways recorded on its proteins:
- Nitrogen metabolism; nitrate reduction (denitrification); dinitrogen from nitrate (2)
- Nitrogen metabolism; nitrate reduction (assimilation) (1)

Swiss-Prot proteins (20 in 11 organisms):
- Bacillus subtilis (strain 168): narG (P42175), narH (P42176), narI (P42177)
- Bradyrhizobium sp: narG (P85097), narH (P85098)
- Escherichia coli (strain K12): narG (P09152), narH (P11349), narI (P11350), narV (P0AF32), narY (P19318), narZ (P19319)
- Escherichia coli O157:H7: narV (P0AF33)
- Haloferax mediterranei (strain ATCC 33500 / DSM 1411 / JCM 8866 / NBRC 14739 / NCIMB 2177 / R-4) (Halobacterium mediterranei): narG (I3R9M9), narH (I3R9M8)
- Mycobacterium tuberculosis (strain ATCC 25618 / H37Rv): narG (P9WJQ3)
- Mycobacterium tuberculosis (strain CDC 1551 / Oshkosh): narG (P9WJQ2)
- Shewanella frigidimarina (strain NCIMB 400): Sfri_1505 (O33732)
- Shigella flexneri: narH (Q83RN5)
- Synechococcus elongatus (strain ATCC 33912 / PCC 7942 / FACHB-805) (Anacystis nidulans R2): narB (P39458)
- Synechocystis sp. (strain ATCC 27184 / PCC 6803 / Kazusa): narB (P73448)
